Curated chemical-gene interactions, Comparative Toxicogenomics Database
Organism: organism not stated

The compound results in increased activity of protein:
- PPARA (PMID 25491112)

Compound: ZINC06472206 (MeSH C000601360)
